zinc finger protein 148
KEGG ortholog K24370
Symbol: ZNF148

## Diseases
- Global developmental delay, absent or hypoplastic corpus callosum, and dysmorphic facies (H02376)

## Functional classification
- KEGG Orthology (KO) > Brite Hierarchies > Protein families: genetic information processing > Transcription factors
- Transcription factors > Eukaryotic type > Zinc finger > Cys2His2 others

## Genes in model organisms
- Homo sapiens (human): ZNF148
- Mus musculus (house mouse): Zfp148
- Rattus norvegicus (rat): Zfp148
- Danio rerio (zebrafish): znf148

## References
- Ye S et al. Human stromelysin gene promoter activity is modulated by transcription factor ZBP-89. FEBS Lett 450:268-72 (1999) doi:10.1016/s0014-5793(99)00509-8
